Ortholog: repressor Rok
KEGG ortholog K26248
Symbol: rok

Functional classification:
  KEGG Orthology (KO) > Brite Hierarchies > Protein families: genetic information processing > Chromosome and associated proteins
  Chromosome and associated proteins > Prokaryotic type > Nucleoid associated proteins > HNS (histone-like nucleoid structuring protein)

Genes in model organisms:
  Bacillus subtilis subsp. subtilis 168: rok

References:
  Erkelens AM et al. The B. subtilis Rok protein is an atypical H-NS-like protein irresponsive to physico-chemical cues. Nucleic Acids Res 50:12166-12185 (2022) PMID:36408910
  Smits WK and Grossman AD. The transcriptional regulator Rok binds A+T-rich DNA and is involved in repression of a mobile genetic element in Bacillus subtilis. PLoS Genet 6:e1001207 (2010) PMID:21085634
